RHEA:75323: D-leucine(out) + chloride(out) + 2 Na(+)(out) = D-leucine(in) + chloride(in) + 2 Na(+)(in)

Participants:
- D-leucine [D-leucine zwitterion] (outside): CHEBI:143079; formula C6H13NO2, charge 0; SMILES CC(C)C[C@@H]([NH3+])C(=O)[O-]
- chloride (outside): CHEBI:17996; formula Cl, charge -1; SMILES [Cl-]
- 2 x Na(+) [sodium(1+)] (outside): CHEBI:29101; formula Na, charge 1; SMILES [Na+]
- D-leucine [D-leucine zwitterion] (inside): CHEBI:143079; formula C6H13NO2, charge 0; SMILES CC(C)C[C@@H]([NH3+])C(=O)[O-]
- chloride (inside): CHEBI:17996; formula Cl, charge -1; SMILES [Cl-]
- 2 x Na(+) [sodium(1+)] (inside): CHEBI:29101; formula Na, charge 1; SMILES [Na+]
Reaction SMILES (left to right): CC(C)C[C@@H]([NH3+])C(=O)[O-].[Cl-].[Na+].[Na+]>>CC(C)C[C@@H]([NH3+])C(=O)[O-].[Cl-].[Na+].[Na+]
Status: approved, transport across a membrane, chemically balanced.

Literature: PMID:11846403
